# Rasd1 (RAS, dexamethasone-induced 1)

Organism: Mus musculus
Source: PhosphoSitePlus regulatory sites

Modified sites with a known effect (1):
- S253 phosphorylation: APFARRPsVHSDLMY | function: activity, inhibited | process: signaling pathway regulation | note: inhibits S-nitrosylation of RASD1, prevents NO-mediated iron uptake pathway via RASD1 (aka Dexras1) | PMID 26358293

Protein type: G protein; G protein, monomeric; G protein, monomeric, RasD
UniProt: O35626
